Type: small molecule
Organism: Homo sapiens

Targets:
- [this small molecule] up-regulates the activity of TACR2 by chemical activation. PMID 31160049

Regulator: Neurokinin A
Identifier: CHEBI:80311